Kluyveromyces_marxianus-GEM: Nitrogen metabolism
Organism: Kluyveromyces marxianus
3 reactions and 4 genes.

1. glycine synthase;, EC 1.4.4.2, 1.8.1.4, 2.1.2.10
   L-glycine + NAD + THF => 5,10-methylenetetrahydrofolate + ammonium + CO2 + 2 H+ + NADH  (cytoplasm)
   Genes: GCV1 or GCV2 or LPD1
   KEGG R01221

2. glycine synthase;, EC 1.4.4.2, 1.8.1.4, 2.1.2.10
   L-glycine + NAD + THF => 5,10-methylenetetrahydrofolate + ammonium + CO2 + 2 H+ + NADH  (mitochondrion)
   Genes: GCV1 or GCV2 or LPD1
   KEGG R01221

3. Cystathionine L-homocysteine-lyase (deaminating), EC 4.4.1.8
   cystathionine + H2O <=> ammonium + L-homocysteine + pyruvate  (cytoplasm)
   Genes: STR3
   KEGG R01285

Genes: GCV1, GCV2, LPD1, STR3